Pathway: lipopolysaccharide biosynthesis
Organism: Polynucleobacter necessarius subsp. necessarius (strain STIR1)

Class: Bacterial outer membrane biogenesis

Member: 3-deoxy-manno-octulosonate cytidylyltransferase, gene kdsB (Pnec_0310), UniProt B1XTC6, EC 2.7.7.38
  3-deoxy-alpha-D-manno-oct-2-ulosonate + CTP = CMP-3-deoxy-beta-D-manno-octulosonate + diphosphate [RHEA:23448]
  Location: Cytoplasm
  Evidence for the pathway: by sequence model
